Curated chemical-gene interactions, Comparative Toxicogenomics Database
Organism: organism not stated

Interactions in context:
- the compound binds to and results in increased activity of HTR2B protein (PMID 17202450)

Effects on cell and tissue processes:
- the compound results in increased regulation of blood pressure, in Cardiovascular System (PMID 14727996)

Compound: Ergotamine (MeSH D004878)
